Organism: Mycobacterium leprae (strain TN)

Sub-pathway: L-serine from 3-phospho-D-glycerate
Step 1 of 3: D-3-phosphoglycerate dehydrogenase, gene serA (ML1692), UniProt O33116, EC 1.1.1.95, 1.1.1.399
  (2R)-3-phosphoglycerate + NAD(+) = 3-phosphooxypyruvate + NADH + H(+) [RHEA:12641]
  (R)-2-hydroxyglutarate + NAD(+) = 2-oxoglutarate + NADH + H(+) [RHEA:49612]
  Function: Catalyzes the reversible oxidation of 3-phospho-D-glycerate to 3-phosphonooxypyruvate, the first step of the phosphorylated L-serine biosynthesis pathway. Also catalyzes the reversible oxidation of 2-hydroxyglutarate to 2-oxoglutarate.
Step 2 of 3: Putative phosphoserine aminotransferase, gene serC (ML2136), UniProt O33062, EC 2.6.1.52
  O-phospho-L-serine + 2-oxoglutarate = 3-phosphooxypyruvate + L-glutamate [RHEA:14329]
  4-(phosphooxy)-L-threonine + 2-oxoglutarate = (R)-3-hydroxy-2-oxo-4-phosphooxybutanoate + L-glutamate [RHEA:16573]
  Cofactors: pyridoxal 5'-phosphate
  Location: Cytoplasm
  Function: Catalyzes the reversible conversion of 3-phosphohydroxypyruvate to phosphoserine and of 3-hydroxy-2-oxo-4-phosphonooxybutanoate to phosphohydroxythreonine.
  Evidence for the pathway: by sequence model

Pathway: L-serine biosynthesis (amino-acid biosynthesis) in Mycobacterium leprae (strain TN).
